Phosphonate biosynthesis in Mytilus edulis (Blue mussel)

Class: Phosphorus metabolism

Member: Phosphoenolpyruvate phosphomutase, UniProt P56839, EC 5.4.2.9
  phosphoenolpyruvate + H(+) = 3-phosphonopyruvate [RHEA:17013]
  Cofactors: Mg(2+)
